Pathway figure: Identification of Potential Ferroptosis Key Genes in the Pathogenesis of Lumbosacral Spinal Root Avulsion by RNA Sequencing and Bioinformatics Analysis
Paper: Identification of Potential Ferroptosis Key Genes in the Pathogenesis of Lumbosacral Spinal Root Avulsion by RNA Sequencing and Bioinformatics Analysis. Zhibin Zhou, et al. Front Mol Biosci. 2022;9:902607. PMC9389045, F7

Caption: Interaction gene-miRNAs network of ferroptosis DEGs related to the HIF-1 signaling pathway in Cluster 1. Genes and miRNAs are presented as circular nodes (both in blue and yellow) and triangular nodes in red, respectively, and the miRNAs predicted by the miRTarBase database are colored in yellow. Abbreviations: DEGs, differentially expressed genes.
